# Slc2a5
Organism: Mus musculus
Protein name: Solute carrier family 2, facilitated glucose transporter member 5

Ligands in cell-cell communication lists:
1. D-Fructose: listed by MEBOCOST; metabolite transporter